MNXR164675: reaction in the MetaNetX namespace

Reaction: rifamycin SV + H(+) + O2 = Rifamycin S + H2O2
Mass and charge balanced.
Compounds:
- rifamycin SV (MNXM1363979; chebi:84571), C37H46NO12, charge -1, SMILES CO[C@H]1/C=C/O[C@@]2(C)OC3=C(C2=O)C2=C(C([O-])=C3C)C(O)=C(C=C2O)NC(=O)/C(C)=C\C=C\[C@H](C)[C@H](O)[C@@H](C)[C@@H](O)[C@@H](C)[C@H](OC(C)=O)[C@@H]1C
- H(+) (MNXM1; mnx:PROTON), H, charge 1, SMILES [H+]
- O2 (MNXM735438; chebi:15379), O2, charge 0, SMILES O=O
- Rifamycin S (MNXM727863; chebi:34948), C37H45NO12, charge 0, SMILES CO[C@H]1/C=C/O[C@@]2(C)OC3=C(C2=O)C2=C(C(=O)C(=CC2=O)NC(=O)/C(C)=C\C=C\[C@H](C)[C@H](O)[C@@H](C)[C@@H](O)[C@@H](C)[C@H](OC(C)=O)[C@@H]1C)C(O)=C3C
- H2O2 (MNXM732620; chebi:16240), H2O2, charge 0, SMILES [H]OO[H]

The same reaction in each source database:
- MetaCyc RXN-20243: rifamycin SV + dioxygen => rifamycin S + hydrogen peroxide
